Organism: Saccharomyces cerevisiae
Source: iPTMnet
Note: the organism is that of the substrates

Substrates (phosphorylation sites) (5):
- MCM6 (MCM DNA helicase complex subunit MCM6): S78 (PhosphoGRID); PMID 18407956, 21070963
- MCM4 (MCM DNA helicase complex subunit MCM4): S108 (PhosphoGRID); S112 (PhosphoGRID); S141 (PhosphoGRID); S82 (PhosphoGRID); T140 (PhosphoGRID); PMID 21070963, 19779198, 21126336
- MCM2 (MCM DNA helicase complex subunit MCM2): S107 (PhosphoGRID); S164 (PhosphoGRID); S170 (PhosphoGRID); PMID 21070963, 19692334, 19779198
- MCM3 (MCM DNA helicase complex subunit MCM3): S794 (PhosphoGRID); T791 (PhosphoGRID); PMID 11875433, 17563356, 18407956, 19684113, 21070963
- REC107 (Rec107p): S11 (PhosphoGRID); S15 (PhosphoGRID); S19 (PhosphoGRID); S22 (PhosphoGRID); S271 (PhosphoGRID); S29 (PhosphoGRID); S30 (PhosphoGRID); PMID 18245451, 18245450

Enzyme: CDC7
